Type: protein
Organism: Homo sapiens

Curated causal relations that act on it:
- Ub:E2 (complex: E2 conjugating enzyme, Ubiquitin) up-regulates the activity of [this protein] by ubiquitination.
  Evidence (PMID 34199813; Homo sapiens): The ubiquitination process is mediated sequentially by three classes of enzymes consisting of a Ub-activating enzyme E1, a Ub-conjugating enzyme E2, and a Ub ligase E3. Ub is first activated by E1 in an adenosine 5′-triphosphate (ATP)-dependent manner t

Regulated entity: MNAT1
Identifier: P51948
Protein name: CDK-activating kinase assembly factor MAT1